Fkbp15 (MGI:MGI:2444782)
GO-CAM causal activity model. Organism: Mus musculus.

Annotated activities:
- Fkbp15 has not peptidyl-prolyl cis-trans isomerase activity [direct assay: PMID 16756961]
Other statements:
- Fkbp15 (located in actin cytoskeleton (part of neuron; part of dorsal root ganglion)) [direct assay: PMID 16756961]
- Fkbp15 (located in axon (part of dorsal root ganglion; part of neuron)) [direct assay: PMID 16756961]
- Fkbp15 (located in endosome) [direct assay: PMID 27390154]
- Fkbp15 (located in growth cone (part of dorsal root ganglion; part of neuron)) [direct assay: PMID 16756961]